MNXR160883: Phospholipase A2 (16:1(9Z)/18:0) (phosphatidylcholine)

Reaction: 1-16:1(9Z)-2-lysophosphatidylcholine + octadecanoate = Phosphatidylcholine(16:1(9Z)/18:0) + H2O
Not balanced or not checked.
Compounds:
- 1-16:1(9Z)-2-lysophosphatidylcholine (MNXM1091650; biggM:1agpc161)
- octadecanoate (MNXM236; chebi:25629), C18H35O2, charge -1, SMILES CCCCCCCCCCCCCCCCCC(=O)[O-]
- Phosphatidylcholine(16:1(9Z)/18:0) (MNXM1093735; biggM:pc1619Z180)
- H2O (WATER; mnx:WATER), H2O, charge 0, SMILES [H]O[H]

The same reaction in each source database:
- BiGG PLA2PC_HDE_STC_c (Phospholipase A2 (16:1(9Z)/18:0) (phosphatidylcholine)): H+ + Octadecanoate (n-C18:0) + 1-16:1(9Z)-2-lysophosphatidylcholine = H2O H2O + Phosphatidylcholine(16:1(9Z)/18:0)
